Curated chemical-gene interactions, Comparative Toxicogenomics Database
Organism: Mus musculus

The compound results in increased phosphorylation of protein:
- Mapt (PMID 28734998)

Interactions in context:
- the compound affects the phosphorylation of and results in increased activity of GSK3B protein (PMID 28734998)

Effects on cell and tissue processes:
- the compound results in decreased positive regulation of organ growth, in Liver (PMID 28734998)
- the compound results in decreased positive regulation of organ growth, in Kidney (PMID 28734998)
- the compound results in increased positive regulation of reactive oxygen species biosynthetic process, in Hippocampus, Subcellular Fractions (PMID 28734998)

Compound: 1,2-diacetylbenzene (MeSH C048792)
